ATP6V0D1: pathway-derived functional interactions
Reactome functional interaction network. Organism: Homo sapiens.

- ATP6V0D1 is acted on by [activation] CASTOR1, CASTOR2, FLCN, FNIP1, FNIP2, SAMTOR, SESN1, SESN2.
- ATP6V0D1 is functionally linked, without direction, to [activation, inhibition] DEPDC5, ITFG2, KICS2, KPTN, MIOS, NPRL2, NPRL3, SEC13, SEH1L, SZT2, WDR24, WDR59.
- ATP6V0D1 is functionally linked, without direction, to [same complex, shared input] ATP6AP1, MLST8, MTOR, RHEB, RPTOR, SLC38A9.
- ATP6V0D1 is functionally linked, without direction, to [same complex] ATP6V0A1, ATP6V0A2, ATP6V0A4, ATP6V0B, ATP6V0C, ATP6V0D2, ATP6V0E1, ATP6V0E2, ATP6V1A, ATP6V1B1, ATP6V1B2, ATP6V1C1, ATP6V1C2, ATP6V1D, ATP6V1E1, ATP6V1E2, ATP6V1F, ATP6V1G1, ATP6V1G2, ATP6V1G3, ATP6V1H, LAMTOR1, LAMTOR2, LAMTOR3, LAMTOR4, LAMTOR5, RRAGA, RRAGB, RRAGC, RRAGD, TCIRG1.
- ATP6V0D1 is inhibited by (-) [inhibition] SH3BP4.